Transcription factor: COPS5 (COP9 signalosome subunit 5)
Species: Homo sapiens
Database: OmniPath curated transcription factor targets

Targets, with the resources that list them (2):
- CDKN1B (cyclin dependent kinase inhibitor 1B): CollecTRI, TRRUST; PMID 16951171
- VEGFA (vascular endothelial growth factor A): CollecTRI, TRRUST; PMID 12542982
